Compound: Retinyl-ester-(cellular-retinol-binding-protein)
KEGG compound C04680

Reactions
* Phosphatidylcholine + Retinol-(cellular-retinol-binding-protein) <=> 2-Acyl-sn-glycero-3-phosphocholine + Retinyl-ester-(cellular-retinol-binding-protein) (R04514, EC 2.3.1.135)
